Thenoyltrifluoroacetone
Mesocricetus auratus, Comparative Toxicogenomics Database, MeSH D013804

Thenoyltrifluoroacetone results in decreased expression of mRNA:
- SOD2 (PMID 8989910)
